MNXR200150: reaction in the MetaNetX namespace

Reaction: (E,E)-feruperate (MNXM1377980) + a reduced flavin (MNXM728238) + O2 (MNXM735438) = (E,E)-piperate (MNXM31473) + an oxidized flavin (MNXM729100) + 2 H2O (WATER)
Not balanced or not checked.
Compounds:
- (E,E)-feruperate (MNXM1377980; chebi:192832), C12H11O4, charge -1, SMILES COC1=CC(/C=C/C=C/C(=O)[O-])=CC=C1O
- a reduced flavin (MNXM728238; chebi:62787), C12H11N4O2*, charge 0, SMILES [*]N1C2=CC(C)=C(C)C=C2NC2=C1NC(=O)NC2=O
- O2 (MNXM735438; chebi:15379), O2, charge 0, SMILES O=O
- (E,E)-piperate (MNXM31473; chebi:192831), C12H9O4, charge -1, SMILES O=C([O-])/C=C/C=C/C1=CC=C2OCOC2=C1
- an oxidized flavin (MNXM729100; chebi:60531), C12H8N4O2*, charge -1, SMILES [*]N1C2=CC(C)=C(C)C=C2N=C2C(=O)[N-]C(=O)N=C21
- H2O (WATER; mnx:WATER), H2O, charge 0, SMILES [H]O[H]
EC numbers: 1.14.19

The same reaction in each source database:
- MetaCyc RXN-23596: feruperare + dioxygen + a reduced [NADPH-hemoprotein reductase] => (E,E)-piperate + 2 H2O + an oxidized [NADPH-hemoprotein reductase]
